Glycerol degradation via glycerol kinase pathway in Geobacter sulfurreducens (strain ATCC 51573 / DSM 12127 / PCA)

Class: Polyol metabolism

Sub-pathway: sn-glycerol 3-phosphate from glycerol
Step 1 of 1: Glycerol kinase, gene glpK (GSU2762), UniProt Q749I1, EC 2.7.1.30
  glycerol + ATP = sn-glycerol 3-phosphate + ADP + H(+) [RHEA:21644]
  Regulation: Inhibited by fructose 1,6-bisphosphate (FBP).
  Function: Key enzyme in the regulation of glycerol uptake and metabolism. Catalyzes the phosphorylation of glycerol to yield sn-glycerol 3-phosphate.
  Evidence for the pathway: by sequence model
